NUDT15 (Homo sapiens): relations recorded in Comparative Toxicogenomics Database

NUDT15 is affected by CH-223191 [PMID 29704546]; Delta(9)-tetrahydrocannabinol [PMID 29691375, 30283037]; N(alpha)-methyl-L-tryptophan [PMID 31054353]; aflatoxin B1 [PMID 27153756]; all-trans-retinoic acid [PMID 33167477]; aristolochic acid A [PMID 33212167]; atrazine [PMID 22378314]; copper(II) sulfate [PMID 19549813]; cyclosporin A [PMID 20106945, 21632981, 25562108]; dioxygen [PMID 26516004]; ethyl methanesulfonate [PMID 23649840]; ivermectin [PMID 32959892]; methyl methanesulfonate [PMID 23649840]; trichostatin A [PMID 28542535]; valproic acid [PMID 25979313].